Frem3 (MGI:MGI:2685641)
GO-CAM causal activity model. Organism: Mus musculus.

Other statements:
- Frem3 (located in basement membrane) [direct assay: PMID 17596926]